CUX2: innate immunity interactions
Curated in InnateDB. Organism: Homo sapiens.

- CFTR interacts with CUX2 (physical association). electrophoretic mobility supershift assay, monocyte, histiocytic lymphoma cell, PMID 10075672
- CUX2 interacts with HDAC1 (physical association). affinity chromatography technology, monocyte, histiocytic lymphoma cell, PMID 10075672